Organism: Chlorobium phaeovibrioides (strain DSM 265 / 1930) (Prosthecochloris vibrioformis (strain DSM 265))

Sub-pathway: L-tryptophan from chorismate
Step 2 of 5: Anthranilate phosphoribosyltransferase, gene trpD (Cvib_1394), UniProt A4SFZ6, EC 2.4.2.18
  N-(5-phospho-beta-D-ribosyl)anthranilate + diphosphate = 5-phospho-alpha-D-ribose 1-diphosphate + anthranilate [RHEA:11768]
  Cofactors: Mg(2+)
  Function: Catalyzes the transfer of the phosphoribosyl group of 5-phosphorylribose-1-pyrophosphate (PRPP) to anthranilate to yield N-(5'-phosphoribosyl)-anthranilate (PRA).
  Evidence for the pathway: by sequence model
Step 3 of 5: N-(5'-phosphoribosyl)anthranilate isomerase, gene trpF (Cvib_1123), UniProt A4SF78, EC 5.3.1.24
  N-(5-phospho-beta-D-ribosyl)anthranilate = 1-(2-carboxyphenylamino)-1-deoxy-D-ribulose 5-phosphate [RHEA:21540]
  Evidence for the pathway: by sequence model
Step 4 of 5: Indole-3-glycerol phosphate synthase, gene trpC (Cvib_1439), UniProt A4SG41, EC 4.1.1.48
  1-(2-carboxyphenylamino)-1-deoxy-D-ribulose 5-phosphate + H(+) = (1S,2R)-1-C-(indol-3-yl)glycerol 3-phosphate + CO2 + H2O [RHEA:23476]
  Evidence for the pathway: by sequence model
Step 5 of 5: Tryptophan synthase alpha chain, gene trpA (Cvib_0589), UniProt A4SDQ2, EC 4.2.1.20
  (1S,2R)-1-C-(indol-3-yl)glycerol 3-phosphate + L-serine = D-glyceraldehyde 3-phosphate + L-tryptophan + H2O [RHEA:10532]
  Evidence for the pathway: by sequence model

Pathway: L-tryptophan biosynthesis (amino-acid biosynthesis) in Chlorobium phaeovibrioides (strain DSM 265 / 1930) (Prosthecochloris vibrioformis (strain DSM 265)).
